mediator of RNA polymerase II transcription subunit 12
KEGG ortholog K15162
Symbol: MED12

Pathways
* Thyroid hormone signaling pathway (map04919)

Diseases
* Lujan-Fryns syndrome (H00889)
* FG syndrome (H00894)
* Uterine leiomyoma (H01640)
* Blepharophimosis-mental retardation syndrome (H01795)
* Nizon-Isidor syndrome (H02682)
* Hardikar syndrome (H02969)

Functional classification
* KEGG Orthology (KO) > Brite Hierarchies > Protein families: genetic information processing > Transcription machinery
* Transcription machinery > Eukaryotic type > RNA polymerase II system > Mediator complex > CDK-module

Genes in model organisms
* Homo sapiens (human): MED12L, MED12
* Mus musculus (house mouse): Med12l, Med12
* Drosophila melanogaster (fruit fly): kto
* Caenorhabditis elegans (nematode): dpy-22
* Rattus norvegicus (rat): Med12, Med12l
* Danio rerio (zebrafish): med12

Cross-references
* GO: 0030374 0042809 0046966

References
* Kim S et al. Mediator is a transducer of Wnt/beta-catenin signaling. J Biol Chem 281:14066-75 (2006) doi:10.1074/jbc.M602696200
